IPA graphic representation of the network “Cell death and survival, DNA replication, recombination, and repair, cellular response to therapeutics”. Nodes represent genes and lines show the relationship between genes
Transcriptomic profiling of TK2 deficient human skeletal muscle suggests a role for the p53 signalling pathway and identifies growth and differentiation factor-15 as a potential novel biomarker for mitochondrial myopathies. Susana Graciela Kalko, et al. BMC Genomics. 2014;15:91-91. PMC3937154, F5

IPA graphic representation of the network “Cell death and survival, DNA replication, recombination, and repair, cellular response to therapeutics”. Nodes represent genes and lines show the relationship between genes. The intensity of the node colour indicates the degree of the over-expression (red) or under-expression (green) and the fold change is indicated. The cellular sub-localisation for each node, when known, is also given.

Candidate Homo sapiens genes, from OCR of the figure and alias matching: SPP1, IGF2, ISG15, LRRC17, TNFSF10, IGFBP3, TNFRSF10B, TNFRSF10A, PERP, CASP10, MOCOS, IKBKB, BID, NRAP, CASP3, NLRC4, BBC3, PTEN, FDXR, AR, TRIM24, IRF3, CCNE1, RELA, TP53, NCOA2, YY1, TP73, BTG2, SNAI2, DMTF1, BRCA1, TYMS, DDB2, PCNA, BRCA2, CSE1L, NUPR1, MLH1, PRKDC, RPS27L, DCAF6, GADD45A, PMS1
